sh3pxd2aa (ZFIN:ZDB-GENE-060503-271)
Organism: Danio rerio
Type: Gene Ontology causal activity model

Annotated activities:
- sh3pxd2aa acts causally upstream of or within posterior lateral line neuromast primordium migration [PMID 25810455]
- sh3pxd2aa acts causally upstream of or within neural crest cell migration [PMID 21799874]